Pathway figure: Regulatory necrosis in traumatic brain injury
Paper: The role of regulatory necrosis in traumatic brain injury. Zhenyu Nie, et al. Front Mol Neurosci. 2022;15:1005422. PMC9622788, F4
Text mining of the figure suggests these Homo sapiens genes: TRADD, RIPK3, BNIP3, GSDMD, MIF

Caption: The relationships among all the regulatory necrosis involved in traumatic brain injury (TBI). The necroptosis can promote the apoptosis and inhibit the autophagy through the NF-κB pathway. The PEBP1 can interact with RIP3 or 15LOX to initiate the necroptosis and the ferroptosis. The Tetrandrine can inhibit the ferroptosis through the inhibition of autophagy. Meanwhile, the autophagy can inhibit the pyroptosis through the JAK1/STAT1 pathway. As an inhibitor of the necroptosis, the Nec-1 can concurrently inhibit the BNIP3 and decrease the open efficiency of mPTP, thereby reducing the parthanatos. The Ghrelin also has anti-inflammatory properties, which can alleviate the pyroptosis, and furthermore alleviate the parthanatos by reducing the PARP-1.
